Organism: Streptococcus pneumoniae (strain JJA)

Sub-pathway: sn-glycerol 3-phosphate from glycerol
Step 1 of 1: Glycerol kinase, gene glpK (SPJ_2213), UniProt C1CHI6, EC 2.7.1.30
  glycerol + ATP = sn-glycerol 3-phosphate + ADP + H(+) [RHEA:21644]
  Regulation: Activated by phosphorylation and inhibited by fructose 1,6-bisphosphate (FBP).
  Function: Key enzyme in the regulation of glycerol uptake and metabolism. Catalyzes the phosphorylation of glycerol to yield sn-glycerol 3-phosphate.
  Evidence for the pathway: by sequence model

Pathway: glycerol degradation via glycerol kinase pathway (polyol metabolism) in Streptococcus pneumoniae (strain JJA).
